# APP695-GRIN1-GRIN2B complex

Organism: Homo sapiens
Source: CORUM
Cell line: HEK293 cells
Purification: coimmunoprecipitation; western blot
Reference: PMID 22450047

The interactions and surface trafficking of NR1-1a/NR2A and NR1-1a/NR2B NMDA receptor subtypes with three APP mutations linked to familial Alzheimer's disease, APP695(Indiana), APP695(London) and APP695(Swedish) were investigated. Each APP mutant co-precipitated with NR1-1a/NR2A and NR1-1a/NR2B receptors following co-expression in mammalian cells. The co-association is mediated via the NR1-1a subunit and occurs in the endoplasmic reticulum (PMID: 19811606, 22450047).

Subunits (3):
- APP (amyloid beta precursor protein): Amyloid-beta precursor protein
- GRIN2B (glutamate ionotropic receptor NMDA type subunit 2B): Glutamate receptor ionotropic, NMDA 2B
- GRIN1 (glutamate ionotropic receptor NMDA type subunit 1): Glutamate receptor ionotropic, NMDA 1

Synonyms: APP695-NR1-NR2B complex
Functions: NMDA glutamate receptor activity; endoplasmic reticulum
Disease: APP is involved in Alzheimer's disease.
Drugs: Aducanumab reduced brain amyloid-beta plaques in a time- and dose-dependent manner and a slowed decline in cognition in the high-dose treated group. It has been the first drug targeting the AD pathologic hallmark and has effectively reduced the clinical progression of the disease, however, was only effective in the mild or early stages of AD (PMID: 36775284). Both memantine and ketamine inhibit NMDARs by occupying the NMDAR's ion channel and occluding current flow. Both drugs are open channel blockers: when the channel is closed, the drugs have little or no ability to enter an unblocked channel or to unbind after blocking the channel. Both drugs exhibit voltage dependence, entering the channel more quickly, leaving the channel more slowly, and inhibiting more effectively as a cell's membrane potential is hyperpolarized (PMID: 25462293).
